2-Oxo-delta3-4,5,5-trimethylcyclopentenylacetyl-CoA (cpd04416) in ModelSEED biochemistry

formula C31H44N7O18P3S, charge -4, mass 928.0; SMILES CC1=CC(=O)[C@H](CC(=O)SCCNC(=O)CCNC(=O)[C@H](O)C(C)(C)COP(=O)([O-])OP(=O)([O-])OC[C@H]2O[C@@H](n3cnc4c(N)ncnc43)[C@H](O)[C@@H]2OP(=O)([O-])[O-])C1(C)C; InChIKey QRPFCCJPSQOMPY-WNZSEHGDSA-J

Synonyms: 2-Oxo-delta3-4,5,5-trimethylcyclopentenylacetyl coenzyme A; 2-oxo-Delta(3)-4,5,5-trimethylcyclopentenylacetyl-CoA; 2-oxo-Delta(3)-4,5,5-trimethylcyclopentenylacetyl-coenzyme A; [(1R)-2,2,3-Trimethyl-5-oxocyclopent-3-enyl]acetyl-CoA; [(1R)-2,2,3-trimethyl-5-oxocyclopent-3-enyl]acetyl-CoA; [(1R)-4,5,5-trimethyl-2-oxocyclopent-3-enyl]acetyl-CoA; [(R)-2,2,3-trimethyl-2-oxocyclopent-3-en-1-yl]acetyl-coenzyme A(4-)

KEGG C07160; MetaCyc CPD-867; ChEBI 64784

Formed in:
- ATP + CoA + 2-Oxo-delta3-4,5,5-trimethylcyclopentenylacetate <=> PPi + AMP + 2-Oxo-delta3-4,5,5-trimethylcyclopentenylacetyl-CoA (rxn20741, EC 6.2.1.-, 6.2.1.38)
Consumed in:
- NADPH + O2 + H+ + 2-Oxo-delta3-4,5,5-trimethylcyclopentenylacetyl-CoA => H2O + NADP + 5-hydroxy-3,4,4-trimethyl-delta2-pimelyl-CoA-delta-lactone (rxn20742, EC 1.14.13.-, 1.14.13.160)
- NADPH + O2 + H+ + 2-Oxo-delta3-4,5,5-trimethylcyclopentenylacetyl-CoA => H2O + NADP + [(2R)-3,3,4-Trimethyl-6-oxo-3,6-dihydro-1H-pyran-2-yl]acetyl-CoA (rxn39980, EC 1.14.13.160)